Curated chemical-gene interactions, Comparative Toxicogenomics Database
Organism: organism not stated

The compound results in decreased activity of protein:
- PTGS1 (PMID 15167967)

Effects on cell and tissue processes:
- the compound results in decreased platelet aggregation (PMID 2109726)
- the compound results in decreased prostaglandin biosynthetic process (PMID 2109726)

Compound: mofezolac (MeSH C054999)
